# ALDH5A1 homotetramer

Organism: Homo sapiens
Source: CORUM
Cell line: in vitro
Purification: x-ray crystallography
Reference: PMID 19300440

Mitochondrial succinate-semialdehyde dehydrogenase (ALDH5A1) is involved in the final degradation step of the inhibitory neurotransmitter gamma-aminobutyric acid by converting succinic semialdehyde to succinic acid in the mitochondrial matrix.

Subunits (1):
- ALDH5A1 (aldehyde dehydrogenase 5 family member A1): Succinate-semialdehyde dehydrogenase, mitochondrial; 4 copies

Functions: mitochondrial matrix; succinate metabolic process
Drugs: Using enzyme assays in rat brain tissue, it was shown that valproic acid inhibits the activity of the ALDH5A1 homotetramer (PMID: 6783097).
